Causal activity model. Organism: Danio rerio.

1. activity of gnav1 [mutant phenotype: PMID 38727814]
   is causally upstream of or within inorganic ion homeostasis [mutant phenotype: PMID 38727814]

Gene products: gnav1

Model: inorganic ion homeostasis enabled by gnav1 Drer